dedicator of cytokinesis protein 3
KEGG ortholog K05727
Symbol: DOCK3

Diseases
Syndromic neurodevelopmental disorder (H02459)

Functional classification
KEGG Orthology (KO) > Brite Hierarchies > Protein families: genetic information processing > Membrane trafficking
Membrane trafficking > Others > Rho GTPase associated proteins > Rho guanine nucleotide exchange factors (GEFs)

Genes in model organisms
Homo sapiens (human): DOCK3
Mus musculus (house mouse): Dock3
Drosophila melanogaster (fruit fly): spg
Caenorhabditis elegans (nematode): ced-5
Saccharomyces cerevisiae (budding yeast): DCK1
Rattus norvegicus (rat): Dock3
Danio rerio (zebrafish): dock3

Cross-references
GO: 0005085

References
de Silva MG et al. Disruption of a novel member of a sodium/hydrogen exchanger family and DOCK3 is associated with an attention deficit hyperactivity disorder-like phenotype. J Med Genet 40:733-40 (2003) doi:10.1136/jmg.40.10.733
